# Betaine metabolism, animals, betaine => glycine
KEGG module M00974
Class: Pathway modules > Amino acid metabolism > Serine and threonine metabolism

Reaction steps:
1) Betaine => N,N-Dimethylglycine. Betaine + L-Homocysteine <=> N,N-Dimethylglycine + L-Methionine (R02821, EC 2.1.1.5); catalysed by betaine-homocysteine S-methyltransferase (BHMT, K00544). Genes: human BHMT.
2) N,N-Dimethylglycine => Sarcosine. N,N-Dimethylglycine + Tetrahydrofolate + Electron-transferring flavoprotein <=> Sarcosine + 5,10-Methylenetetrahydrofolate + Reduced electron-transferring flavoprotein (R01565, EC 1.5.8.4); catalysed by dimethylglycine dehydrogenase (DMGDH, K00315). Genes: human DMGDH.
3) Sarcosine => Glycine. Sarcosine + Tetrahydrofolate + Electron-transferring flavoprotein <=> Glycine + 5,10-Methylenetetrahydrofolate + Reduced electron-transferring flavoprotein (R00611, EC 1.5.8.3); catalysed by sarcosine dehydrogenase (SARDH, K00314). Genes: human SARDH.

Required orthologs, block by block:
1) betaine-homocysteine S-methyltransferase (BHMT, K00544)
2) dimethylglycine dehydrogenase (DMGDH, K00315)
3) sarcosine oxidase / L-pipecolate oxidase (PIPOX, K00306) or sarcosine dehydrogenase (SARDH, K00314)

Logical definition:
K00544 K00315 (K00306,K00314)

Organisms with the complete set:
- 583 genomes: Animals 559, Other 24
- Including Homo sapiens (human), Mus musculus (house mouse)

Pathways:
- Glycine, serine and threonine metabolism (map00260)
- One carbon pool by folate (map00670)
- Metabolic pathways (map01100)

References:
- Adeva-Andany M et al. Insulin resistance and glycine metabolism in humans. Amino Acids 50:11-27 (2018) doi:10.1007/s00726-017-2508-0
